MNXR180921: UDP-arabinose:O-glycan 1,5-beta-L-arabinosyltransferase (4hproaraaragalara)

Reaction: UDP (MNXM1102128) + Hyp(4-b1)Ara(2-b1)Ara(2-a1)Gal(5-b1)Ara (MNXM147485) = UDP-beta-L-arabinopyranose (MNXM1108369) + Hyp(4-b1)Ara(2-b1)Ara(2-a1)Gal (MNXM146574)
Not balanced or not checked.

The same reaction in each source database:
- ModelSEED rxn35340 (UDP-arabinose:O-glycan 1,5-beta-L-arabinosyltransferase (4hproaraaragalara); R_B5ARAT): UDP-L-arabinose + Hyp(4-b1)Ara(2-b1)Ara(2-a1)Gal = UDP + Hyp(4-b1)Ara(2-b1)Ara(2-a1)Gal(5-b1)Ara
